RHEA:23248: inositol 4-methyltransferase

Enzyme classification: EC 2.1.1.129, inositol 4-methyltransferase
Equation: myo-inositol + S-adenosyl-L-methionine = 1D-4-O-methyl-myo-inositol + S-adenosyl-L-homocysteine + H(+)
Left side:
- myo-inositol: CHEBI:17268; formula C6H12O6, charge 0; SMILES O[C@H]1[C@H](O)[C@@H](O)[C@H](O)[C@@H](O)[C@H]1O
- S-adenosyl-L-methionine [S-adenosyl-L-methionine zwitterion]: CHEBI:59789; formula C15H23N6O5S, charge 1; SMILES C[S+](CC[C@H]([NH3+])C(=O)[O-])C[C@H]1O[C@@H](n2cnc3c(N)ncnc32)[C@H](O)[C@@H]1O
Right side:
- 1D-4-O-methyl-myo-inositol: CHEBI:18266; formula C7H14O6, charge 0; SMILES CO[C@H]1[C@H](O)[C@@H](O)[C@H](O)[C@H](O)[C@@H]1O
- S-adenosyl-L-homocysteine [S-adenosyl-L-homocysteine zwitterion]: CHEBI:57856; formula C14H20N6O5S, charge 0; SMILES Nc1ncnc2c1ncn2[C@@H]1O[C@H](CSCC[C@H]([NH3+])C(=O)[O-])[C@@H](O)[C@H]1O
- H(+) [hydron]: CHEBI:15378; formula H, charge 1; SMILES [H+]
Reaction SMILES (left to right): O[C@H]1[C@H](O)[C@@H](O)[C@H](O)[C@@H](O)[C@H]1O.C[S+](CC[C@H]([NH3+])C(=O)[O-])C[C@H]1O[C@@H](N2C=NC3=C2N=CN=C3N)[C@H](O)[C@@H]1O>>CO[C@H]1[C@H](O)[C@@H](O)[C@H](O)[C@H](O)[C@@H]1O.NC1=NC=NC2=C1N=CN2[C@@H]1O[C@H](CSCC[C@H]([NH3+])C(=O)[O-])[C@@H](O)[C@H]1O.[H+]
Status: approved, chemically balanced.
Gene Ontology function: GO:0030787 inositol 4-methyltransferase activity
Cross-references: MetaCyc 2.1.1.129-RXN; KEGG R01190

Enzymes curated in Swiss-Prot (1 proteins, 1 organisms):
- Mesembryanthemum crystallinum (Common ice plant) (Cryophytum crystallinum): IMT1, Inositol 4-methyltransferase (P45986)

Literature: PMID:7574673, PMID:1600940
